DDO (Homo sapiens): relations recorded in PathBank
These relations were computed from reaction records, so a cited paper may support only one of the underlying steps.

DDO catalyses a step that follows the step catalysed by DAO; PIPOX; XDH.
DDO catalyses a step that precedes the step catalysed by CAT [PMID 1601857, 1999334, 9163533, 9820813, 10656833, 20603179 and 1 more]; TYRP1.